Polyhydroxyalkanoates (PHAs) are polyoxoesters that are synthesized intracellularly in diverse bacteria (and plants)under conditions of limitation for a nutrient other than carbon. The polymers are water insoluble and accumulate as intracellular granule. The set of functions for this SS is well defined in the literature.

These are the curators' notes on the SEED subsystem Polyhydroxybutyrate metabolism.